Organism: Neisseria meningitidis serogroup C / serotype 2a (strain ATCC 700532 / DSM 15464 / FAM18)

Sub-pathway: pyruvate from D-glyceraldehyde 3-phosphate
Step 2 of 5: Phosphoglycerate kinase, gene pgk (NMC2148), UniProt A1KWN6, EC 2.7.2.3
  (2R)-3-phosphoglycerate + ATP = (2R)-3-phospho-glyceroyl phosphate + ADP [RHEA:14801]
  Location: Cytoplasm
  Evidence for the pathway: by sequence model
Step 3 of 5: 2,3-bisphosphoglycerate-dependent phosphoglycerate mutase, gene gpmA (NMC1524), UniProt A1KV25, EC 5.4.2.11
  (2R)-2-phosphoglycerate = (2R)-3-phosphoglycerate [RHEA:15901]
  Evidence for the pathway: by sequence model
Step 4 of 5: Enolase, gene eno (NMC1220), UniProt A1KUB6, EC 4.2.1.11
  (2R)-2-phosphoglycerate = phosphoenolpyruvate + H2O [RHEA:10164]
  Cofactors: Mg(2+)
  Location: Cytoplasm. Secreted. Cell surface
  Function: Catalyzes the reversible conversion of 2-phosphoglycerate (2-PG) into phosphoenolpyruvate (PEP). It is essential for the degradation of carbohydrates via glycolysis.
  Evidence for the pathway: by sequence model

Pathway: glycolysis (carbohydrate degradation) in Neisseria meningitidis serogroup C / serotype 2a (strain ATCC 700532 / DSM 15464 / FAM18).
